Regulon: Cagg_1084 regulon
Organism: Chloroflexus aggregans DSM 9485
Source: RegPrecise 3
Regulator type: Transcription factor
Size: 2 genes in 2 operons
Method: comparative genomics reconstruction; positions are relative to the first gene's start codon
Regulator family: GntR/Others
Regulator locus tag: Cagg_1084
Regulog: Cagg_1084 - Chloroflexia

Regulated operons:
Operon COG0730
  Site: ATACATCAGATGATCTGATGTTT at -81 (score 7.4)
  COG0730 (Cagg_1085): predicted transporter
Operon Cagg_1084
  Site: AAACATCAGATGATATGATCTTT at -36 (score 7.3)
  Cagg_1084: Transcriptional regulator, GntR family
